UBE2H: innate immunity interactions
Curated in InnateDB. Organism: Homo sapiens.

BYSL interacts with UBE2H (physical association). two hybrid, PMID 25416956
UBE2H interacts with ELAVL1 (physical association; UBE2H rna). anti bait coimmunoprecipitation, epithelial cell, cervical cancer cell line, PMID 19322201